MNXR205603: reaction in the MetaNetX namespace

Reaction: all-trans-retinol + O2 + NADPH = NADP(+) + all-trans-4-oxoretinol + H2O
Not balanced or not checked.
Compounds:
- all-trans-retinol (MNXM1363773; chebi:17336), C20H30O, charge 0, SMILES CC1=C(/C=C/C(C)=C/C=C/C(C)=C/CO)C(C)(C)CCC1
- O2 (MNXM735438; chebi:15379), O2, charge 0, SMILES O=O
- NADPH (MNXM738702; chebi:57783), C21H26N7O17P3, charge -4, SMILES NC(=O)C1=CN([C@@H]2O[C@H](COP(=O)([O-])OP(=O)([O-])OC[C@H]3O[C@@H](N4C=NC5=C4N=CN=C5N)[C@H](OP(=O)([O-])[O-])[C@@H]3O)[C@@H](O)[C@H]2O)C=CC1
- NADP(+) (MNXM5; chebi:58349), C21H25N7O17P3, charge -3, SMILES NC(=O)C1=CC=C[N+]([C@@H]2O[C@H](COP(=O)([O-])OP(=O)([O-])OC[C@H]3O[C@@H](N4C=NC5=C4N=CN=C5N)[C@H](OP(=O)([O-])[O-])[C@@H]3O)[C@@H](O)[C@H]2O)=C1
- all-trans-4-oxoretinol (MNXM735096; chebi:44597), C20H28O2, charge 0, SMILES CC1=C(/C=C/C(C)=C/C=C/C(C)=C/CO)C(C)(C)CCC1=O
- H2O (WATER; mnx:WATER), H2O, charge 0, SMILES [H]O[H]

The same reaction in each source database:
- VMH HMR_6634: O2 + Nicotinamide adenine dinucleotide phosphate - reduced + retinol => Water + h + Nicotinamide adenine dinucleotide phosphate + 4-Oxoretinol
